Polycomb repressive complex 2.1, EZH1-RBBP4-PCL2-PALI1 variant
Organism: Homo sapiens
Complex Portal accession: CPX-2310
Also called: ESC/E(Z) complex; PRC2.1 complex

Histone-lysine N-methyltransferase which trimethylates Lys-10 (H3K9me3) and Lys-28 on histone H3 (H3K27me3) leading to transcriptional silencing of genes critical for development and stem cell differentiation. Also mediates mono and dimethylation of H3K27. PRC2 is preferably targeted to CpG islands in cells. EZH1-containing PRC2 displays a high binding affinity towards nucleosomes and exhibits chromatin compaction activity. MTF2 regulates the transcriptional networks during embryonic stem cell self-renewal and differentiation

Properties: The core of PRC2 is organized into an upper catalytic lobe comprised of EZH1/2, EED, and the C-terminus of SUZ12, and a lower regulatory lobe containing RBBP4/7 and the N-terminus of SUZ12.

Gene Ontology: negative regulation of transcription by RNA polymerase II (GO:0000122); nucleus (GO:0005634); heterochromatin formation (GO:0031507); ESC/E(Z) complex (GO:0035098); histone methyltransferase activity (H3-K27 specific) (GO:0046976)

Components:
1. EED (Polycomb protein EED, UniProt O75530), 1 copy
2. RBBP4 (Histone-binding protein RBBP4, UniProt Q09028), 1 copy
3. SUZ12 (Polycomb protein SUZ12, UniProt Q15022), 1 copy
4. EZH1 (Histone-lysine N-methyltransferase EZH1, UniProt Q92800), 1 copy
5. LCOR (Ligand-dependent corepressor, UniProt Q96JN0)
6. MTF2 (Metal-response element-binding transcription factor 2, UniProt Q9Y483)

EC: 2.1.1.356
Rhea reactions: RHEA:60292
PDB structures: 7ktp
EMDB maps: EMD-23025
Evidence: biological system reconstruction evidence based on inference from background scientific knowledge used in manual assertion (ECO:0005547)
References: PMID 33514705, PMID 35800061